MNXR133786: sepiapterin reductase (L-erythro-7,8-dihydrobiopterin forming)

Reaction: Unknown + NADP(+) = acetylacetone + NADPH
Not balanced or not checked.
Compounds:
- Unknown (MNXM1104963; sabiorkM:7)
- NADP(+) (MNXM5; chebi:58349), C21H25N7O17P3, charge -3, SMILES NC(=O)C1=CC=C[N+]([C@@H]2O[C@H](COP(=O)([O-])OP(=O)([O-])OC[C@H]3O[C@@H](N4C=NC5=C4N=CN=C5N)[C@H](OP(=O)([O-])[O-])[C@@H]3O)[C@@H](O)[C@H]2O)=C1
- acetylacetone (MNXM1364484; chebi:14750), C5H8O2, charge 0, SMILES CC(=O)CC(C)=O
- NADPH (MNXM738702; chebi:57783), C21H26N7O17P3, charge -4, SMILES NC(=O)C1=CN([C@@H]2O[C@H](COP(=O)([O-])OP(=O)([O-])OC[C@H]3O[C@@H](N4C=NC5=C4N=CN=C5N)[C@H](OP(=O)([O-])[O-])[C@@H]3O)[C@@H](O)[C@H]2O)C=CC1
EC numbers: 1.1.1.153 (sepiapterin reductase (L-erythro-7,8-dihydrobiopterin forming))

The same reaction in each source database:
- SABIO-RK 9544: H+ + NADPH + 2,4-Pentanedione = Unknown + NADP+
